MNXR119753: reaction in the MetaNetX namespace

Reaction: (S)-4,5-dihydroxypentane-2,3-dione + H2O = (2R,4S)-2-methyltetrahydrofuran-2,3,3,4-tetrol
Mass and charge balanced.

The same reaction in each source database:
- MetaCyc RXN-15982: (2R,4S)-2-methyl-2,3,3,4-tetrahydroxytetrahydrofuran = autoinducer 2 + H2O
- ModelSEED rxn46114: (2R,4S)-2-methyl-2,3,3,4-tetrahydroxytetrahydrofuran = H2O + 4-5-dihydroxy-2-3-pentanedione
